Organism: Burkholderia orbicola (strain AU 1054)

Member: Phosphomethylpyrimidine synthase, gene thiC (Bcen_0742), UniProt Q1BXK3, EC 4.1.99.17
  5-amino-1-(5-phospho-beta-D-ribosyl)imidazole + S-adenosyl-L-methionine = 4-amino-2-methyl-5-(phosphooxymethyl)pyrimidine + CO + 5'-deoxyadenosine + formate + L-methionine + 3 H(+) [RHEA:24840]
  Cofactors: [4Fe-4S] cluster
  Function: Catalyzes the synthesis of the hydroxymethylpyrimidine phosphate (HMP-P) moiety of thiamine from aminoimidazole ribotide (AIR) in a radical S-adenosyl-L-methionine (SAM)-dependent reaction.
  Evidence for the pathway: by sequence model

Pathway: thiamine diphosphate biosynthesis (cofactor biosynthesis) in Burkholderia orbicola (strain AU 1054).
